Pathway figure: AEG-1 regulation of HIV-1 neuropathogenesis
Paper: Astrocyte Elevated Gene-1 Is a Novel Modulator of HIV-1-associated Neuroinflammation via Regulation of Nuclear Factor-κB Signaling and Excitatory Amino Acid Transporter-2 Repression. Neha Vartak-Sharma, et al. J Biol Chem. 2014 Jul 11;289(28):19599-19612. PMC4094071, F8
Possible Homo sapiens genes, matched automatically to the figure's text: TNF, YY1, IL18
Possible Mus musculus genes, matched automatically to the figure's text: Tnf, Yy1, Il18

Caption: AEG-1 regulation of HIV-1 neuropathogenesis. HIV-1 neuropathogenesis is characterized by the presence of inflammatory cytokines and chemokines along with HIV-1 virions and proteins in the microenvironment of astrocytes. These HAND-relevant stimuli activate several intracellular signaling cascades in astrocytes, which modulate the astrocyte microenvironment by impairing their glutamate clearance and/or chemokine and cytokine production. Intracellularly, TNF-α/IL-1β activates the NF-κB pathway and induces increased interaction of NF-κB p65 subunit with cytoplasmic AEG-1, which then translocates to the nucleus to induce the expression of NF-κB-responsive genes such as CCL2 and down-regulates the expression of EAAT2 by up-regulating the expression of YY1, an EAAT2 transcriptional repressor, thereby impairing the glutamate clearance. Thus, here we show that AEG-1 is a novel regulator of HAND pathogenesis by modulating NF-κB-driven cellular processes such as glutamate clearance and chemokine and cytokine production by astrocytes.
